Organism: Bos taurus
Type: enzyme
General function: Involved in phosphoinositide 3-kinase regulator activity
Specific function: Regulatory subunit of phosphoinositide-3-kinase (PI3K), a kinase that phosphorylates PtdIns(4,5)P2 (Phosphatidylinositol 4,5-bisphosphate) to generate phosphatidylinositol 3,4,5-trisphosphate (PIP3). PIP3 plays a key role by recruiting PH domain-containing proteins to the membrane, including AKT1 and PDPK1, activating signaling cascades involved in cell growth, survival, proliferation, motility and morphology. Binds to activated (phosphorylated) protein-tyrosine kinases, through its SH2 domain, and acts as an adapter, mediating the association of the p110 catalytic unit to the plasma membrane. Indirectly regulates autophagy. Promotes nuclear translocation of XBP1 in a ER stress- and/or insulin-dependent manner during metabolic overloading in the liver and hence plays a role in glucose tolerance improvement (By similarity).

Associated metabolites:
L-Tyrosine

Protein: Phosphatidylinositol 3-kinase regulatory subunit beta (gene PIK3R2, UniProt P23726, BMDBP01230)